Left side:
- methanol (outside): CHEBI:17790; formula CH4O, charge 0; SMILES CO
Right side:
- methanol (inside): CHEBI:17790; formula CH4O, charge 0; SMILES CO
Reaction SMILES (left to right): CO>>CO
Status: approved, transport across a membrane, chemically balanced.

These participants make up RHEA:34871: methanol(out) = methanol(in)
Cross-references: EcoCyc TRANS-RXN0-459; MetaCyc TRANS-RXN0-459
